SANT-1 compound
Homo sapiens, Comparative Toxicogenomics Database, MeSH C468919

Interactions in context:
- CCNE1 protein results in increased susceptibility to SANT-1 compound (PMID 22923130)
